alpha-Linolenic Acid
organism not stated, Comparative Toxicogenomics Database, MeSH D017962

Effects on cell and tissue processes:
- alpha-Linolenic Acid inhibits the reaction [Chlorambucil results in decreased cell migration], in Endothelial Cells (PMID 24892517)
- alpha-Linolenic Acid inhibits the reaction [Chlorambucil affects regulation of mitochondrial membrane potential], in Endothelial Cells (PMID 24892517)
